Ms4a4a mouse PMID:32589266
GO-CAM causal activity model. Organism: Mus musculus.

Steps, upstream to downstream:
1. activity of Ms4a4a [mutant phenotype: PMID 32589266]
   is causally upstream of or within step 2 (gene expression) [mutant phenotype: PMID 32589266]
2. gene expression
   happens during: macrophage activation [PMID 32589266]
   input: Arg1 [PMID 32589266]
3. activity of Ms4a4a [mutant phenotype: PMID 32589266]
   is causally upstream of or within step 4 (gene expression) [mutant phenotype: PMID 32589266]
4. gene expression
   happens during: inflammatory response (occurs in lung) [PMID 32589266]
   input: Arg1 [PMID 32589266]
5. activity of Ms4a4a [mutant phenotype: PMID 32589266]
   is causally upstream of or within response to chitin [mutant phenotype: PMID 32589266]
6. activity of Ms4a4a [mutant phenotype: PMID 32589266]
   is causally upstream of or within eosinophil differentiation [mutant phenotype: PMID 32589266]
7. activity of Ms4a4a [mutant phenotype: PMID 32589266]
   is causally upstream of or within response to interleukin-4 [mutant phenotype: PMID 32589266]

Gene products: Arg1, Ms4a4a